capsular polysaccharide biosynthetic gene cluster from Klebsiella pneumoniae (MIBiG BGC0000729)

Organism: Klebsiella pneumoniae (NCBI taxon 573)
Biosynthetic class: saccharide
Locus: AB289646.1
Annotation: completeness unknown, quality questionable.

Compounds
- capsular polysaccharide: C36H60O32, 1004.3068 Da; SMILES C(C1C(C(C(C(O1)OC2C(C(OC(C2OC3C(C(C(C(O3)C(=O)O)OC4C(C(C(C(O4)CO)O)O)O)O)O)OC5C(OC(C(C5O)O)OCC6C(C(C(C(O6)O)O)O)O)CO)CO)O)O)O)O)O; database ids pubchem:3083199

Genes, in cluster order
- galF (BAF46993.1; 298 aa, + strand): UDP-glucose pyrophosphorylase. predicted role: biosynthetic, additional; domains NTP_transf_3
- acidPPc (BAF46994.1; 209 aa, + strand): acid phosphatase homologue
- wzi (BAF46995.1; 477 aa, + strand): surface assembly of capsule
- wza (BAF46996.1; 377 aa, + strand): multimeric putative translocation channel. predicted role: transport; domains Poly_export
- wzb (BAF46997.1; 144 aa, + strand): protein tyrosine phosphatase
- wzc (BAF46998.1; 722 aa, + strand): putative transmembrane protein. predicted role: biosynthetic, additional
- wzy_K5 (BAF46999.1; 403 aa, + strand): serotype K5 polymerase
- wzx (BAF47000.1; 480 aa, + strand): flippase. predicted role: biosynthetic, additional; domains Polysacc_synt
- BAF47001.1 (380 aa, + strand): putative pyruvyl transferase
- BAF47002.1 (284 aa, + strand): hypothetical protein
- BAF47003.1 (182 aa, + strand): putative acetyltransferase
- BAF47004.1 (323 aa, + strand): putative glycosyltransferase
- BAF47005.1 (148 aa, + strand): putative glycosyltransferase
- BAF47006.1 (164 aa, + strand): putative glycosyltransferase. predicted role: biosynthetic, additional; domains Glyco_tran_28_C
- rfbp (BAF47007.1; 467 aa, + strand): glycosyltransferase. predicted role: biosynthetic, additional; domains Bac_transf
- gnd (BAF47008.1; 468 aa, + strand): 6-phosphogluconate dehydrogenase. predicted role: biosynthetic, additional

References: PMID 17599305